Organism: Saccharomyces cerevisiae S288C
Source: YHTP2008, clusters from affinity purification and mass spectrometry

Subunits:
SCC2
SCC4

Related known complex: cohesin loading factor complex

Complex: High-throughput cluster 271